EC 3.4.22.56: caspase-3

Reaction catalysed:
- Strict requirement for an Asp residue at positions P1 and P4. It has a preferred cleavage sequence of Asp-Xaa-Xaa-Asp-|- with a hydrophobic amino-acid residue at P2 and a hydrophilic amino-acid residue at P3, although Val or Ala are also accepted at this position
Other names: apopain; CASP-3; CPP32; yama protein
Comments:
- Caspase-3 is an effector/executioner caspase, as are caspase-6 (EC 3.4.22.59) and caspase-7 (EC 3.4.22.60).
- These caspases are responsible for the proteolysis of the majority of cellular polypeptides, [e.g. poly(ADP-ribose) polymerase (PARP)], which leads to the apoptotic phenotype.
- Procaspase-3 can be activated by caspase-1 (EC 3.4.22.36), caspase-8 (EC 3.4.22.61), caspase-9 (EC 3.4.22.62) and caspase-10 (EC 3.4.22.63) as well as by the serine protease granzyme B.
- Caspase-3 can activate procaspase-2 (EC 3.4.22.55).
- Activation occurs by inter-domain cleavage followed by removal of the N-terminal prodomain.
- While Asp-Glu-(Val/Ile)-Asp is thought to be the preferred cleavage sequence, the enzyme can accommodate different residues at P2 and P3 of the substrate.
- Like caspase-2, a hydrophobic residue at P5 of caspase-3 leads to more efficient hydrolysis, e.g. (Val/Leu)-Asp-Val-Ala-Asp-|- is a better substrate than Asp-Val-Ala-Asp-|-.
- This is not the case for caspase-7.
- Belongs to peptidase family C14.
Class: Hydrolases (EC 3.-.-.-) > Acting on peptide bonds (peptidases) (EC 3.4.-.-) > Cysteine endopeptidases (EC 3.4.22.-)

Swiss-Prot proteins (13 in 13 organisms):
- Bos taurus (Bovine): CASP3 (Q08DY9)
- Canis lupus familiaris (Dog) (Canis familiaris): CASP3 (Q8MKI5)
- Felis catus (Cat) (Felis silvestris catus): CASP3 (Q8MJU1)
- Homo sapiens (Human): CASP3 (P42574)
- Macaca fascicularis (Crab-eating macaque) (Cynomolgus monkey): CASP3 (Q2PFV2)
- Mesocricetus auratus (Golden hamster): CASP3 (Q60431)
- Mus musculus (Mouse): Casp3 (P70677)
- Oryctolagus cuniculus (Rabbit): CASP3 (Q8MJC3)
- Pan troglodytes (Chimpanzee): CASP3 (Q5IS54)
- Rattus norvegicus (Rat): Casp3 (P55213)
- Saimiri boliviensis boliviensis (Bolivian squirrel monkey): CASP3 (Q5IS99)
- Sus scrofa (Pig): CASP3 (Q95ND5)
- Xenopus laevis (African clawed frog): casp3 (P55866)
